An enzyme

Name of this enzyme: Deleted entry
EC 3.4.11.11
Class: Hydrolases > Acting on peptide bonds (peptidases) > Aminopeptidases

## Comment
- Deleted entry: aminopeptidase

## History
- EC 3.4.11.11 created 1978, deleted 1992
